Type: synthetic organic

Targets:
- farnesyl diphosphate synthase [FDPS] (inhibitor, inhibition; pIC50 7.7; human; PMID 18327899)
- farnesyl diphosphate synthase [FDPS] (inhibitor, inhibition; pIC50 6.4; human; PMID 18327899)
- farnesyl diphosphate synthase [FDPS] (inhibitor, inhibition; pKi 7.2; human; PMID 18327899)
- farnesyl diphosphate synthase [FDPS] (inhibitor, inhibition; pKi 8.5; human; PMID 18327899)
- isopentenyl-diphosphate Δ-isomerase 1 [IDI1] (inhibitor, inhibition; pIC50 4.2; human; PMID 11785983)

Ligand: NE21650